Chemical phenotypes of interest for de novo metabolic pathway construction
Constructing de novo biosynthetic pathways for chemical synthesis inside living cells. Amy M. Weeks, et al. Biochemistry. ;50(24):5404-5418. PMC3768262, F2
